ADAM22-LGI1 synaptic receptor complex
Organism: Homo sapiens
Complex Portal accession: CPX-21307
Also called: Epilepsy-related ligand-receptor complex LGI1-ADAM22; EPT-MDC2 complex
Assembly: Heterohexamer

Synaptic organizing complex. LGI1 positively modulates the voltage-gated potassium channel (Kv1) through its interaction with ADAM22 to maintain normal synaptic function and brain homeostasis. The complex interacts with AMPA-type glutamate receptors via DLG4 (P78352) intracellularly to maintain normal synaptic signal transmission. Also acts as a key synaptic organizer, anchoring signalling molecules and stabilizing synaptic connections, to ensure normal glutamatergic signalling and neuronal excitability balance, which are essential for normal brain function. Dysfunction in the LGI1-ADAM22-Kv1 complex is linked to autoimmune limbic encephalitis and epilepsy.

Properties: ADAM22's ectodomain contains several structural regions, including a metalloprotease-like domain that, despite lacking enzymatic activity, interacts directly with a hydrophobic pocket of LGI1's C-terminal epitempin (EPTP) domain (a seven-bladed beta-propeller) in the extracellular space-an interaction essential for synaptic organisation and signalling, promoting the formation of trans-synaptic complexes that regulate neuronal excitability and synaptic stability. The N-terminal leucine-rich repeat (LRR) and EPTP domains of LGI1 mediate the intermolecular LGI1-LGI1 interaction. The complex also exists in a 2:2 formation and the switch between 2:2 and 3:3 assemblies, is thought to be associated with synaptic function. In both assemblies, LGI1 bridges two ADAM22 molecules through the LRR-EPTP interaction between adjacent LGI1 molecules.

Gene Ontology: regulation of AMPA receptor activity (GO:2000311); regulation of AMPA glutamate receptor clustering (GO:1904717); regulation of synapse assembly (GO:0051963); trans-synaptic protein complex (GO:0098820)

Components:
LGI1 (Leucine-rich glioma-inactivated protein 1, UniProt O95970), 3 copies
ADAM22 (Disintegrin and metalloproteinase domain-containing protein 22, UniProt Q9P0K1), 3 copies

Disease: Limbic encephalitis [MONDO:0015588]: A group of autoimmune conditions characterized by inflammation of the limbic system and other parts of the brain.The cardinal sign of limbic encephalitis is a severe impairment of short-term memory; however,symptoms may also include confusion, psychiatric symptoms, and seizures.The symptomstypically develop over a few weeks or months, but they may evolve over a few days. Limbic encephalitis is often associated with an underlying neoplasm (paraneoplastic limbic encephalitis); however some cases never have a neoplasm identified (non-paraneoplastic limbic encephalitis). Delayed diagnosis is common, but improvements are being made to assist in early detection. Various tests including imaging studies (MRI, PET) laboratory tests (CSF analysis), and tests that measure the electrical activity of the brain (EEG) may be utilized to confirm a diagnosis. Treatment includes removal of the neoplasm (if identified) and immunotherapy.; Epilepsy [MONDO:0005027]: A brain disorder characterized by episodes of abnormally increased neuronal discharge resulting in transient episodes of sensory or motor neurological dysfunction, or psychic dysfunction. These episodes may or may not be associated with loss of consciousness or convulsions.
PDB structures: 8Y6B, 8HQ2, 5Y31, 8HQ1, 5Y2Z, 8HPY
hu.MAP: huMAP3_04951.1
Evidence: physical interaction evidence used in manual assertion (ECO:0000353); intact:EBI-67190483
References: PMID 40601686, PMID 29670100, PMID 26178195